Presumed ATL degradation by HC/PS (A)
A review of pharmaceutical removal from wastewater via hydrodynamic cavitation. Pengyun Liu, et al. Ultrason Sonochem. 2026 Jun;129(NA). PMC13091153, F5

Presumed ATL degradation by HC/PS (A). Reprinted from ref. [9] Copyright (2021), with permission from Elsevier; Presumed CFX degradation by various Cu diode-based HC processes (B). Reprinted from ref. [94]. Copyright (2023), with permission from Elsevier; Presumed OTC degradation pathways by HC/O3 (C). Reprinted from ref. [23] Copyright (2025), with permission from Elsevier
